MNXR197723: (Kdo)-lipid IVA 3-deoxy-D-manno-octulosonic acid transferase

Reaction: alpha-Kdo-(2->6)-lipid IVA (E. coli) + CMP-3-deoxy-alpha-D-manno-octulosonic acid = CMP + alpha-Kdo-(2->4)-alpha-Kdo-(2->6)-lipid IVA (E. coli) + 3 H(+)
Mass and charge balanced.
EC numbers: 2.4.99.13 ((Kdo)-lipid IVA 3-deoxy-D-manno-octulosonic acid transferase)

The same reaction in each source database:
- MetaCyc KDOTRANS2-RXN: CMP-3-deoxy-beta-D-manno-octulosonate + alpha-Kdo-(2->6)-lipid IVA (E. coli) => alpha-Kdo-(2->4)-alpha-Kdo-(2->6)-lipid IVA (E. coli) + CMP + H+
